A human signalling or metabolic network element (an asterisk marks a variant)

Definition
Orn -- OAT >> PYCR -> Pro

Steps
(1) Orn (L-Ornithine) is converted or moved to Pro (L-Proline) by OAT, then PYCR (PYCR2, PYCR1, PYCR3).

Metabolites
* L-Ornithine (C00077)
* L-Proline (C00148)

Genes
* OAT; ornithine aminotransferase (GeneID 4942)
* PYCR2; pyrroline-5-carboxylate reductase 2 (GeneID 29920)
* PYCR1; pyrroline-5-carboxylate reductase 1 (GeneID 5831)
* PYCR3; pyrroline-5-carboxylate reductase 3 (GeneID 65263)

The network described above: Proline biosynthesis, Orn to Pro
KEGG network element N01618, Homo sapiens
Type: Reference

Network maps
* Glycine, serine and arginine metabolism (nt06033)

Pathways
* Arginine and proline metabolism (hsa00330)

References
* Hu CA et al. Functional genomics and SNP analysis of human genes encoding proline metabolic enzymes. Amino Acids 35:655-64 (2008) doi:10.1007/s00726-008-0107-9
